Pathway figure: Cancer pathway analysis of DEPs
Paper: Identification of TPD52 and DNAJB1 as two novel bile biomarkers for cholangiocarcinoma by iTRAQ-based quantitative proteomics analysis. Hongyue Ren, et al. Oncol Rep. 2019 Dec;42(6):2622-2634. PMC6859461, Figure 3
Candidate Homo sapiens genes, from OCR of the figure and alias matching: HGD, MAK, FER, MADD, PAM, BAD, AFA

Caption: Cancer pathway analysis of DEPs. Cancer pathway analysis of DEPs in (A) HuCCT1 or (B) TFK1 cells compared with HiBECs. Red indicates upregulation and green downregulation. DEPs, differentially expressed proteins; HiBECs, human intrahepatic biliary epithelial cells.
